Pathway figure: VFLIP effect of cellular survival
Paper: KSHV vFLIP Is Essential for the Survival of Infected Lymphoma Cells. Ilaria Guasparri, et al. J Exp Med. 2004 Apr 5;199(7):993-1003. PMC2211879, F10
Candidate Homo sapiens genes, from OCR of the figure and alias matching: CASP1, CASP14, IKBKG, FADD, IKBKB, CHUK, NFKB1, CASP5, CASP12, CASP4, CASP10, CASP6, CASP9, CASP2, CFLAR, CASP7, CASP3, CASP8

Caption: Model of vFLIP effect of cellular survival. We propose that vFLIP may inhibit apoptosis via a direct mechanism, by disrupting activation of the DISC complex, and an indirect pathway by forming part of a signaling complex that induces IKK phosphorylation (via an unknown kinase or kinases), IκB degradation, and NF-κB activation. In turn, activation of NF-κB up-regulates expression of genes that inhibit apoptosis, which include cFLIP, cIAP1, and cIAP2. We do not know if TNF receptors (active or inactive) are part of the vFLIP-containing complex and whether this complex is located in membrane lipid rafts in proximity to TNF receptors.
